Organism: Homo sapiens

Complexes listed under this subunit:
[this subunit] x6 [PDB; PDB:1rh2, PDB:4z5r]
[this subunit] x2, Q6PJF2 x2 [PDB; PDB:4ypg]

Subunit: IFNA2